Pathway: protein lipoylation via endogenous pathway
Organism: Acidiphilium cryptum (strain JF-5)

Class: Protein modification

Sub-pathway: protein N(6)-(lipoyl)lysine from octanoyl-[acyl-carrier-protein]
Step 1 of 2: Octanoyltransferase, gene lipB (Acry_2290), UniProt A5G0V3, EC 2.3.1.181
  octanoyl-[ACP] + L-lysyl-[protein] = N(6)-octanoyl-L-lysyl-[protein] + holo-[ACP] + H(+) [RHEA:17665]
  Location: Cytoplasm
  Evidence for the pathway: by sequence model
Step 2 of 2: Lipoyl synthase, gene lipA (Acry_2824), UniProt A5G2D2, EC 2.8.1.8
  [[Fe-S] cluster scaffold protein carrying a second [4Fe-4S](2+) cluster] + N(6)-octanoyl-L-lysyl-[protein] + 2 oxidized [2Fe-2S]-[ferredoxin] + 2 S-adenosyl-L-methionine + 4 H(+) = [[Fe-S] cluster scaffold protein] + N(6)-[(R)-dihydrolipoyl]-L-lysyl-[protein] + 4 Fe(3+) + 2 hydrogen sulfide + 2 5'-deoxyadenosine + 2 L-methionine + 2 reduced [2Fe-2S]-[ferredoxin] [RHEA:16585]
  Cofactors: [4Fe-4S] cluster
  Location: Cytoplasm
  Evidence for the pathway: by sequence model
